butyrylcholine
Homo sapiens, Comparative Toxicogenomics Database, MeSH C017100

Interactions in context:
- BCHE protein mutant form results in decreased hydrolysis of butyrylcholine (PMID 4985882)
- BCHE protein results in increased hydrolysis of butyrylcholine (PMID 4631366, 4985882)
- butyrylcholine inhibits the reaction [BCHE protein results in increased hydrolysis of benzoylthiocholine] (PMID 31247192)
- butyrylcholine inhibits the reaction [BCHE protein results in increased hydrolysis of Butyrylthiocholine] (PMID 31247192)
- Succinylcholine inhibits the reaction [BCHE protein results in increased hydrolysis of butyrylcholine] (PMID 4985882)
